Standard pathway by which microRNAs are processed and loaded onto RISC to regulate gene expression
Mechanisms of endocrine resistance in breast cancer: an overview of the proposed roles of noncoding RNA. Erin L Hayes, et al. Breast Cancer Res. 2015;17:40. PMC4362832, F2

Standard pathway by which microRNAs are processed and loaded onto RISC to regulate gene expression. Regulation of microRNA (miRNA) expression is controlled at the miRNA promoter by transcription factors (TF) and nuclear receptors (NR). After transcription, the pri-miRNA is processed inside the nucleus by Drosha and DGCR8 to form pre-miRNA – a hairpin miRNA. Exportin 5 exports the pre-miRNA from the nucleus into the cytoplasm where it gets cleaved further by Dicer, resulting in a short double-strand piece of RNA. These strands are separated into the passenger strand, which often gets degraded, and the mature strand, which is loaded onto RNA-induced silencing complex (RISC) for action on target mRNA. If the seed sequence (base pairs 2 to 7) of the mature miRNA is complementary to the mRNA, the transcript is degraded. However, if there is not perfect complementarity between the miRNA seed sequence and its target mRNA, the result is inhibition of translation. DGCR8, DiGeorge syndrome chromosomal region 8.

Candidate Homo sapiens genes, from OCR of the figure and alias matching: TF, DROSHA, DGCR8
